Reaction: 7-Methyl-2-hydroxy-6-oxoocta-2,4-dienoate (MNXM1371580) + CO2 (MNXM13) = 2-Hydroxy-3-carboxy-6-oxo-7-methylocta-2,4-dienoate (MNXM1371586) + H(+) (MNXM1)
Mass and charge balanced.
Compounds:
- 7-Methyl-2-hydroxy-6-oxoocta-2,4-dienoate (MNXM1371580; seedM:cpd02761), C9H11O4, charge -1, SMILES CC(C)C(=O)CC=CC(=O)C(=O)[O-]
- CO2 (MNXM13; chebi:16526), CO2, charge 0, SMILES O=C=O
- 2-Hydroxy-3-carboxy-6-oxo-7-methylocta-2,4-dienoate (MNXM1371586; seedM:cpd03988), C10H10O6, charge -2, SMILES CC(C)C(=O)CC=C(C(=O)[O-])C(=O)C(=O)[O-]
- H(+) (MNXM1; mnx:PROTON), H, charge 1, SMILES [H+]

The same reaction in each source database:
- ModelSEED: H+ + 2-Hydroxy-3-carboxy-6-oxo-7-methylocta-2,4-dienoate = CO2 + 2-Hydroxy-6-oxo-7-methylocta-2,4-dienoate

Names: 2-Hydroxy-3-carboxy-6-oxo-7-methylocta-2,4-dienoate carboxy-lyase; R05377
EC numbers: 4.1.1.-
Source identifiers: ModelSEED rxn03678
MetaNetX MNXR197947
